Subunit: COL5A1
Organism: Homo sapiens

Complexes listed under this subunit:
- Collagen type V trimer variant 3: COL5A1 x3 [ComplexPortal, PDB; PMID 17876790, 14755292, 1916105; PDB:7y37]
- Collagen type XI trimer variant 3: COL5A2, COL11A1, COL5A1 [ComplexPortal; PMID 17876790, 14755292, 1916105]
- Collagen type V trimer variant 2: COL5A2, COL5A1, COL5A3 [ComplexPortal; PMID 17876790, 14755292, 37158802, 1916105]
- Collagen type V trimer variant 1: COL5A2, COL5A1 [ComplexPortal, hu.MAP3; PMID 17876790, 14755292, 37158802, 1916105]